UDP-glucose 6-dehydrogenase (ugdh, UniProt A8WGP7)

Organism: not recorded
EC: 1.1.1.22

Function
Involved in the biosynthesis of glycosaminoglycans; hyaluronan, chondroitin sulfate, and heparan sulfate.

Reactions catalysed
Uridine diphosphate glucose + Water + 2 NAD => Uridine diphosphate glucuronic acid + 2 NADH + 2 Hydrogen Ion